A compound

Properties
- Formula: C4H7O8P
- Exact mass: 213.9879
- Mol weight: 214.07

Reactions
- 4-Phospho-D-erythronate + NAD+ <=> this compound + NADH + H+ (R04210, EC 1.1.1.290)
- O-Phospho-4-hydroxy-L-threonine + 2-Oxoglutarate <=> this compound + L-Glutamate (R05085, EC 2.6.1.52)

Pathways
- Vitamin B6 metabolism (map00750)
- Metabolic pathways (map01100)
- Biosynthesis of cofactors (map01240)

Modules
- Pyridoxal phosphate biosynthesis, erythrose-4P => pyridoxal-P (M00124)

Name of this compound: 2-Oxo-3-hydroxy-4-phosphobutanoate
KEGG compound C06054
Also called: alpha-Keto-3-hydroxy-4-phosphobutyrate; (3R)-3-Hydroxy-2-oxo-4-phosphonooxybutanoate; (3R)-3-Hydroxy-2-oxo-4-phosphooxybutanoate

Cross-references
- PubChem: 8324
- ChEBI: 27951
- J-GLOBAL: J2.761.015C
